A KEGG ortholog group

Reactions catalysed
Chorismate <=> Isochorismate (R01717)
2-Succinylbenzoate + H2O <=> (1R,6R)-6-Hydroxy-2-succinylcyclohexa-2,4-diene-1-carboxylate (R04031)
Isochorismate + 2-Oxoglutarate <=> 2-Succinyl-5-enolpyruvyl-6-hydroxy-3-cyclohexene-1-carboxylate + CO2 (R08165)
2-Succinyl-5-enolpyruvyl-6-hydroxy-3-cyclohexene-1-carboxylate <=> (1R,6R)-6-Hydroxy-2-succinylcyclohexa-2,4-diene-1-carboxylate + Pyruvate (R08166)

Pathways
Ubiquinone and other terpenoid-quinone biosynthesis (map00130)
Metabolic pathways (map01100)
Biosynthesis of secondary metabolites (map01110)
Biosynthesis of cofactors (map01240)

Modules
Phylloquinone biosynthesis, chorismate (+ phytyl-PP) => phylloquinol (M00932)

Functional classification
Enzymes > 2. Transferases > 2.2  Transferring aldehyde or ketonic groups > 2.2.1  Transketolases and transaldolases > 2.2.1.9  2-succinyl-5-enolpyruvyl-6-hydroxy-3-cyclohexene-1-carboxylic-acid synthase
Enzymes > 4. Lyases > 4.2  Carbon-oxygen lyases > 4.2.1  Hydro-lyases > 4.2.1.113  o-succinylbenzoate synthase
Enzymes > 4. Lyases > 4.2  Carbon-oxygen lyases > 4.2.99  Other carbon-oxygen lyases > 4.2.99.20  2-succinyl-6-hydroxy-2,4-cyclohexadiene-1-carboxylate synthase
Enzymes > 5. Isomerases > 5.4  Intramolecular transferases > 5.4.4  Transferring hydroxy groups > 5.4.4.2  isochorismate synthase

This ortholog is isochorismate synthase / 2-succinyl-5-enolpyruvyl-6-hydroxy-3-cyclohexene-1-carboxylate synthase / 2-succinyl-6-hydroxy-2,4-cyclohexadiene-1-carboxylate synthase / o-succinylbenzoate synthase.
KEGG ortholog K14759
Symbol: PHYLLO
EC: 5.4.4.2, 2.2.1.9, 4.2.99.20, 4.2.1.113

Genes in model organisms
Arabidopsis thaliana (thale cress): PHYLLO
Oryza sativa japonica (Japanese rice): 4329786

Cross-references
GO: 0008909 0070205

References
Gross J et al. A plant locus essential for phylloquinone (vitamin K1) biosynthesis originated from a fusion of four eubacterial genes. J Biol Chem 281:17189-96 (2006) doi:10.1074/jbc.M601754200
Babujee L et al. The proteome map of spinach leaf peroxisomes indicates partial compartmentalization of phylloquinone (vitamin K1) biosynthesis in plant peroxisomes. J Exp Bot 61:1441-53 (2010) doi:10.1093/jxb/erq014
